SBML model, repository ICB-DCM/solverstudy: zi1

Organism: Homo sapiens

Compartments: Cytoplasm (size 0.00105) GO:0005737; Medium (size 1) GO:0005576; Nucleus (size 0.00035) GO:0005634

Species
- LRC_Cave [Cytoplasm]: initial 0; UniProt P01137 TGFB1; UniProt Q8NER5 ACVR1C; UniProt P37173 TGFBR2
- LRC_EE [Cytoplasm]: initial 0; UniProt P01137 TGFB1; UniProt Q8NER5 ACVR1C; UniProt P37173 TGFBR2
- LRC_Surf [Cytoplasm]: initial 0; UniProt P01137 TGFB1; UniProt Q8NER5 ACVR1C; UniProt P37173 TGFBR2
- Smad2c [Cytoplasm]: initial 492.61; UniProt Q15796 SMAD2
- Smad2n [Nucleus]: initial 236.45; UniProt Q15796 SMAD2
- Smad4c [Cytoplasm]: initial 1149.4; UniProt Q13485 SMAD4
- Smad4n [Nucleus]: initial 551.72; UniProt Q13485 SMAD4
- Smads_Complex_c [Cytoplasm]: initial 0; UniProt Q15796 SMAD2; UniProt Q13485 SMAD4
- Smads_Complex_n [Nucleus]: initial 0; UniProt Q15796 SMAD2; UniProt Q13485 SMAD4
- T1R_Cave [Cytoplasm]: initial 2.092; UniProt Q8NER5 ACVR1C
- T1R_EE [Cytoplasm]: initial 2.06; UniProt Q8NER5 ACVR1C
- T1R_Surf [Cytoplasm]: initial 0.237; UniProt Q8NER5 ACVR1C
- T2R_Cave [Cytoplasm]: initial 1.778; UniProt P37173 TGFBR2
- T2R_EE [Cytoplasm]: initial 1.148; UniProt P37173 TGFBR2
- T2R_Surf [Cytoplasm]: initial 0.202; UniProt P37173 TGFBR2
- TGF_beta [Medium]: initial 0.08; UniProt P01137 TGFB1

Reactions
1. R10_T1R_EE_degradation: T1R_EE [Cytoplasm] => (nothing)
   rate = V_cyt * Kdeg_T1R_EE * T1R_EE
   GO:0031623
2. R11_T2R_production: (nothing) => T2R_Surf [Cytoplasm]
   rate = V_cyt * v_T2R
   GO:0032906
3. R12_T2R_Cave_formation: T2R_Surf [Cytoplasm] => T2R_Cave [Cytoplasm]
   rate = V_cyt * ki_Cave * T2R_Surf
   GO:0002090
4. R13_T2R_Cave_recycling: T2R_Cave [Cytoplasm] => T2R_Surf [Cytoplasm]
   rate = V_cyt * kr_Cave * T2R_Cave
   GO:0002090
5. R14_T2R_EE_formation: T2R_Surf [Cytoplasm] => T2R_EE [Cytoplasm]
   rate = V_cyt * ki_EE * T2R_Surf
   GO:0031623
6. R15_T2R_EE_recycling: T2R_EE [Cytoplasm] => TGF_beta [Medium] + T2R_Surf [Cytoplasm]
   rate = V_cyt * kr_EE * T2R_EE
   GO:0002090
7. R16_T2R_EE_degradation: T2R_EE [Cytoplasm] => (nothing)
   rate = V_cyt * Kdeg_T2R_EE * T2R_EE
   GO:0031623
8. R17_LRC_formation: T1R_Surf [Cytoplasm] + T2R_Surf [Cytoplasm] + TGF_beta [Medium] => LRC_Surf [Cytoplasm]
   rate = V_cyt * k_LRC * TGF_beta * T2R_Surf * T1R_Surf
   GO:0005160
9. R18_LRC_Cave_formation: LRC_Surf [Cytoplasm] => LRC_Cave [Cytoplasm]
   rate = V_cyt * ki_Cave * LRC_Surf
   GO:0017015
10. R19_LRC_Cave_recycling: LRC_Cave [Cytoplasm] => T2R_Surf [Cytoplasm] + TGF_beta [Medium] + T1R_Surf [Cytoplasm]
   rate = V_cyt * kr_Cave * LRC_Cave
   GO:0017015
11. R1_Smad2_import: Smad2c [Cytoplasm] => Smad2n [Nucleus]
   rate = V_cyt * Kimp_Smad2c * Smad2c
   GO:0007184
12. R20_LRC_EE_formation: LRC_Surf [Cytoplasm] => LRC_EE [Cytoplasm]
   rate = V_cyt * ki_EE * LRC_Surf
   GO:0017015
13. R21_LRC_EE_recycling: LRC_EE [Cytoplasm] => TGF_beta [Medium] + T2R_Surf [Cytoplasm] + T1R_Surf [Cytoplasm]
   rate = V_cyt * kr_EE * LRC_EE
   GO:0017015
14. R22_LRC_EE_degradation: LRC_EE [Cytoplasm] => (nothing)
   rate = V_cyt * Kcd * LRC_EE
   GO:0017015
15. R23_Smads_Complex_formation: Smad4c [Cytoplasm] + Smad2c [Cytoplasm] => Smads_Complex_c [Cytoplasm]
   modifier: LRC_EE [Cytoplasm] (raises the rate)
   rate = V_cyt * k_Smads_Complex_c * Smad2c * Smad4c * LRC_EE
   GO:0007184
16. R24_Smads_Complex_import: Smads_Complex_c [Cytoplasm] => Smads_Complex_n [Nucleus]
   rate = V_cyt * Kimp_Smads_Complex_c * Smads_Complex_c
   GO:0007184
17. R25_Smads_Complex_Dissociation: Smads_Complex_n [Nucleus] => Smad2n [Nucleus] + Smad4n [Nucleus]
   rate = V_nuc * Kdiss_Smads_Complex_n * Smads_Complex_n
18. R26_LRC_Cave_degradation: LRC_Cave [Cytoplasm] => (nothing)
   modifier: Smads_Complex_n [Nucleus] (raises the rate)
   rate = V_cyt * Klid * LRC_Cave * Smads_Complex_n
   GO:0030163
19. R2_Smad2_export: Smad2n [Nucleus] => Smad2c [Cytoplasm]
   rate = V_nuc * Kexp_Smad2n * Smad2n
   GO:0006886
20. R3_Smad4_import: Smad4c [Cytoplasm] => Smad4n [Nucleus]
   rate = V_cyt * Kimp_Smad4c * Smad4c
   GO:0007184
21. R4_Smad4_export: Smad4n [Nucleus] => Smad4c [Cytoplasm]
   rate = V_nuc * Kexp_Smad4n * Smad4n
   GO:0006886
22. R5_T1R_production: (nothing) => T1R_Surf [Cytoplasm]
   rate = V_cyt * v_T1R
   GO:0032905
23. R6_T1R_Cave_formation: T1R_Surf [Cytoplasm] => T1R_Cave [Cytoplasm]
   rate = V_cyt * ki_Cave * T1R_Surf
   GO:0002090
24. R7_T1R_Cave_recycling: T1R_Cave [Cytoplasm] => T1R_Surf [Cytoplasm]
   rate = V_cyt * kr_Cave * T1R_Cave
   GO:0002090
25. R8_T1R_EE_formation: T1R_Surf [Cytoplasm] => T1R_EE [Cytoplasm]
   rate = V_cyt * ki_EE * T1R_Surf
   GO:0002090
26. R9_T1R_EE_recycling: T1R_EE [Cytoplasm] => T1R_Surf [Cytoplasm]
   rate = V_cyt * kr_EE * T1R_EE
   GO:0002090

Rules and equations
- Total_Smad2c = Smad2c + Smads_Complex_c
- Total_Smad2n = Smad2n + Smads_Complex_n

Parameters
Kcd = 0.005; Kdeg_T1R_EE = 0.005; Kdeg_T2R_EE = 0.025; Kdiss_Smads_Complex_n = 0.1174; Kexp_Smad2n = 1; Kexp_Smad4n = 0.5; Kimp_Smad2c = 0.16; Kimp_Smad4c = 0.08; Kimp_Smads_Complex_c = 0.16; Klid = 0.02609; k_LRC = 2197; k_Smads_Complex_c = 6.85e-05
ki_Cave = 0.33; ki_EE = 0.33; kr_Cave = 0.03742; kr_EE = 0.033; v_T1R = 0.0103; v_T2R = 0.02869